One subsystem of iCHOv1_DG44, a genome-scale metabolic model of Cricetulus griseus: 18 reactions and 17 genes.
The model file names no subsystems; reactions are grouped by the subsystem or pathway that their identifiers have in BiGG, VMH, KEGG or MetaCyc, so a group may be only a fragment of its pathway.

1. Chitinase, extracellular
   Chtn c + 2 H2O → 3 N-Acetyl-D-glucosamine  (extracellular space)
   Genes: LOC100760661

2. CTP:N-acylneuraminate cytidylyltransferase, EC 2.7.7.43
   N-Acetylneuraminate + CTP → CMP-N-acetylneuraminate + Diphosphate  (cytosol)
   Genes: Cmas

3. UDP-N-acetylglucosamine 4-epimerase, EC 5.1.3.7, 5.1.3.2
   UDP-N-acetyl-D-glucosamine ⇌ UDP-N-acetyl-D-galactosamine  (cytosol)
   Genes: LOC100759306

4. N-acetylglucosamine 2-epimerase, EC 5.1.3.8
   N-Acetyl-D-glucosamine ⇌ N-Acetyl-D-mannosamine  (cytosol)
   Genes: LOC100753186

5. N-Acetylneuraminate 9-phosphate pyruvate-lyase (pyruvate-phosphorylating), EC 2.5.1.57
   N-Acetyl-D-mannosamine 6-phosphate + H2O + Phosphoenolpyruvate → N-Acetylneuraminate 9-phosphate + Phosphate  (cytosol)
   Genes: Nans

6. N-Acetylneuraminate 9-phosphate pyruvate-lyase (pyruvate-phosphorylating)
   H2O + D-Mannose 6-phosphate + Phosphoenolpyruvate → 2-keto-3-deoxy-D-glycero-D-galactononic acid 9-phosphate + Phosphate  (cytosol)
   Genes: Nans

7. 2-keto-3deoxy-D-glycero-D-galactononic acid phosphohydrolase
   H2O + 2-keto-3-deoxy-D-glycero-D-galactononic acid 9-phosphate → 2-keto-3-deoxy-D-glycero-D-galactononic acid + Phosphate  (cytosol)

8. Hexokinase (D-glucosamine:ATP), EC 2.7.1.1, 2.7.1.8
   ATP + D-Glucosamine → ADP + D-Glucosamine 6-phosphate + H+  (cytosol)
   Genes: Gck or Hk1 or Hk2 or Hk3 or Hkdc1

9. UDP-N-acetyl-D-glucosamine 2-epimerase (Hydrolysis), EC 5.1.3.7, 5.1.3.14, 3.2.1.183
   H2O + UDP-N-acetyl-D-glucosamine → N-Acetyl-D-mannosamine + H+ + UDP  (cytosol)
   Genes: Gne

10. N-acetylgalactosamine kinase (ITP)
   N-Acetyl-D-galactosamine + ITP → N-Acetyl-D-galactosamine 1-phosphate + H+ + IDP  (cytosol)

11. UDP-N-acetylgalactosamine diphosphorylase, EC 2.7.7.83
   N-Acetyl-D-galactosamine 1-phosphate + H+ + UTP → Diphosphate + UDP-N-acetyl-D-galactosamine  (cytosol)
   Genes: Uap1 or Uap1l1

12. UDP-N-acetyl-D-glucosamine 2-epimerase Aminosugars metabolism EC:5.1.3.14, EC 5.1.3.7, 3.2.1.183
   H2O + UDP-N-acetyl-D-glucosamine → N-Acetyl-D-mannosamine + H+ + UDP  (endoplasmic reticulum)

13. Glycolysis / Glyconeogenesis EC:2.7.1.1
   D-Glucosamine + ITP → D-Glucosamine 6-phosphate + H+ + IDP  (cytosol)

14. Glycolysis / Glyconeogenesis EC:2.7.1.1
   DATP + D-Glucosamine → DADP + D-Glucosamine 6-phosphate + H+  (cytosol)

15. GDP-L-fucose:NADP+ 4-oxidoreductase (3,5-epimerizing) Fructose and mannose metabolism EC:1.1.1.271
   GDP-4-dehydro-6-deoxy-D-mannose + H+ + Nicotinamide adenine dinucleotide - reduced → GDP-L-fucose + Nicotinamide adenine dinucleotide  (cytosol)

16. EC:3.2.1.14
   2 Chtn c + H2O → 3 Chitobiose  (extracellular space)

17. Transport reaction
   Chitobiose [extracellular space] → Chitobiose [lysosome]

18. Beta-N-acetylhexosaminidase Aminosugars metabolism EC:3.2.1.52
   Chitobiose + H2O → 2 N-Acetyl-D-glucosamine  (lysosome)
   Genes: (Hexa and LOC100756663) or (Hexa and LOC100766960) or (Hexa and LOC100756951)

Subsystem: Aminosugar metabolism